MNXR197468: reaction in the MetaNetX namespace

Reaction: 2 emodin (MNXM11485) = Hypericin (MNXM1368709) + 2 H2O (WATER)
Mass and charge balanced.
Compounds:
- emodin (MNXM11485; chebi:77659), C15H9O5, charge -1, SMILES CC1=CC2=C(C(=O)C3=C(C=C([O-])C=C3O)C2=O)C(O)=C1
- Hypericin (MNXM1368709; seedM:cpd04770), C30H14O8, charge -2, SMILES CC1=CC(O)=C2C(O)=C3C(=O)C=C([O-])C4=C3C3=C2C1=C1C(C)=CC(O)=C2C(O)=C5C(=O)C=C([O-])C4=C5C3=C21
- H2O (WATER; mnx:WATER), H2O, charge 0, SMILES [H]O[H]

The same reaction in each source database:
- ModelSEED rxn41737: 2 Emodin = 2 H2O + 2 H+ + Hypericin
